Pathway: GMP biosynthesis
Organism: Gluconobacter oxydans (strain 621H) (Gluconobacter suboxydans)

Class: Purine metabolism

Sub-pathway: GMP from XMP (L-Gln route)
Step 1 of 1: GMP synthase [glutamine-hydrolyzing], gene guaA (GOX1950), UniProt Q5FPL0, EC 6.3.5.2
  XMP + L-glutamine + ATP + H2O = GMP + L-glutamate + AMP + diphosphate + 2 H(+) [RHEA:11680]
  Evidence for the pathway: by sequence model
